# Cell_death
Type: phenotype
Organism: Homo sapiens
Identifier: SIGNOR-PH109

Curated causal relations that act on it:
- CASP3 (Caspase-3) up-regulates Cell_death (phenotype) (indirect).
  Evidence (PMID 14585074; Homo sapiens): Caspase-3 is responsible for apoptosis execution
- CASP8 (Caspase-8) up-regulates Cell_death (phenotype) (indirect).
  Evidence (PMID 14585074; Homo sapiens): Downstream of caspase-8 activation, apoptosis induction takes place
- Caspase 3 complex (complex: CASP3) up-regulates Cell_death (phenotype) (indirect).
  Evidence (PMID 14585074; Homo sapiens): Caspase-3 is responsible for apoptosis execution
- Caspase 8 complex (complex: CASP8) up-regulates Cell_death (phenotype) (indirect).
  Evidence (PMID 14585074; Homo sapiens): Downstream of caspase-8 activation, apoptosis induction takes place
- FOXA1 (Hepatocyte nuclear factor 3-alpha) up-regulates Cell_death (phenotype) (indirect).
  Evidence (PMID 19127412; Homo sapiens): Overexpression of foxa1 promoted apoptosis
- FOXL2 (Forkhead box protein L2) up-regulates Cell_death (phenotype) (indirect).
  Evidence (PMID 16153597; Homo sapiens, ovary): We observed that foxl2 induces apoptosis in the ovarian cells unveiling a novel function of foxl2
- FOXO (protein family: FOXO6, FOXO3, FOXO4, FOXO1) up-regulates Cell_death (phenotype) (indirect).
  Evidence (PMID 14976264; Homo sapiens, HEK-293 cell): Sirt1 inhibited foxo3's ability to induce cell death.
- FOXO3 (Forkhead box protein O3) up-regulates Cell_death (phenotype) (indirect).
  Evidence (PMID 14976264; Homo sapiens): Sirt1 inhibited foxo3's ability to induce cell death.
- HIP1 (Huntingtin-interacting protein 1) up-regulates Cell_death (phenotype) (indirect).
  Evidence (PMID 11007801; Homo sapiens): Huntingtin interacting protein 1 induces apoptosis via a novel caspase-dependent death effector domain.
- NAE1 (NEDD8-activating enzyme E1 regulatory subunit) up-regulates Cell_death (phenotype) (indirect).
  Evidence (PMID 25568892; Homo sapiens, neuron): Overexpression of AppBp1 in primary neurons induces apoptosis through the neddylation pathway
- NGFR (Tumor necrosis factor receptor superfamily member 16) up-regulates Cell_death (phenotype) (indirect).
  Evidence (PMID 14699954; Homo sapiens): Neurotrophin binding to p75ntr has also been shown to induce apoptosis
- NODAL (Nodal homolog) up-regulates Cell_death (phenotype) (indirect).
  Evidence (PMID 15531507; Homo sapiens, epithelial ovarian cancer cell; Regulation): Nodal induces apoptosis and inhibits proliferation in human epithelial ovarian cancer cells via activin receptor-like kinase 7.
- PLAG1 (Zinc finger protein PLAG1) up-regulates Cell_death (phenotype) (indirect).
  Evidence (PMID 11888928; Homo sapiens): Plagl1 has been shown to prevent the proliferation of tumor cells by inducing cell cycle arrest and apoptosis
- PML (Protein PML) up-regulates Cell_death (phenotype) (indirect).
  Evidence (PMID 15093545; Homo sapiens, leukemia cell): The promyelocytic leukemia (pml) protein is a potent growth suppressor and proapototic factor
- QRICH1 (Transcriptional regulator QRICH1) up-regulates Cell_death (phenotype) (indirect).
  Evidence (PMID 33384352; Homo sapiens): QRICH1 promotes cell death and its translation is upregulated by the PERK-eIF2α axis under ER stress.
- TP53 (Cellular tumor antigen p53) up-regulates Cell_death (phenotype) (indirect).
  Evidence (PMID 24212651; Homo sapiens): P53 is a nuclear transcription factor with a pro-apoptotic function
- TP73 (Tumor protein p73) up-regulates Cell_death (phenotype) (indirect).
  Evidence (PMID 17700533; Homo sapiens): Like p53, its homolog p73 transactivates proapoptotic genes and induces cell death.
- TRAF7 (E3 ubiquitin-protein ligase TRAF7) up-regulates Cell_death (phenotype) (indirect).
  Evidence (PMID 15001576; Homo sapiens): Overexpression of traf7 induced caspase-dependent apoptosis.
- TRIM27 (Zinc finger protein RFP) up-regulates Cell_death (phenotype) (indirect).
  Evidence (PMID 12807881; Homo sapiens, kidney): Here we show that ectopic expression of rfp in human embryonic kidney 293 cells causes extensive apoptosis, as assessed by multiple criteria.
- miR-495 (microRNA) up-regulates Cell_death (phenotype) (indirect).
  Evidence (PMID 26055960; Homo sapiens): Our results suggest that activating mutation of FLT3 in AML can lead, through the induction of JUN, to an increased expression of miR-155, which then causes down-regulation of SPI1 and CEBPB and consequently may causes block of myeloid differentiation.
- verteporfin (chemical) up-regulates Cell_death (phenotype) (indirect).
  Evidence (PMID 27073720; Homo sapiens, KLE cell): Prolonged incubation with Verteporfin induced cell death with the vacuolization in cells
- BCL2 (Apoptosis regulator Bcl-2) down-regulates Cell_death (phenotype) (indirect).
  Evidence (PMID 1286168; Homo sapiens): Bcl-2 functions to inhibit apoptosis in a variety of in vitro and in vivo experiments, suggesting interference with a central mechanism of apoptosis
- HK2 (Hexokinase-2) down-regulates the activity of Cell_death (phenotype) (indirect).
  Evidence (PMID 16892090; Mus musculus): HK II via its mitochondrial location also suppresses the death of cancer cells, thus increasing their possibility for metastasis and the ultimate death of the human host
- HLF (Transcription factor HLF) down-regulates Cell_death (phenotype) (indirect).
  Evidence (PMID 23415677; Homo sapiens): Ectopic hlf expression inhibits apoptosis in murine and human cells, suggesting that hlf is regulating a conserved transcriptional program that inhibits cell death.
- Hexokinase (protein family: HK1, GCK, HK2, HK3) down-regulates the activity of Cell_death (phenotype) (indirect).
  Evidence (PMID 16892090; Mus musculus, fibroblast; inferred from family member): HK II via its mitochondrial location also suppresses the death of cancer cells, thus increasing their possibility for metastasis and the ultimate death of the human host
- MEIS1 (Homeobox protein Meis1) down-regulates Cell_death (phenotype) (indirect).
  Evidence (PMID 19109563; Homo sapiens, leukemia cell): To discern the mechanisms by which Meis1 inhibition leads to reduced cell growth, we performed cell-cycle and apoptosis analyses.Meis1 knockdown also resulted in increased apoptosis, as evidenced by increased uptake of PI and a stain for activated caspases (CaspaTag) by M26-transduced cells compared with control cells. These results indicate that Meis1 is required for proliferation and survival of 4166 leukemia cells.
- MLL-AF4 (fusion protein) down-regulates Cell_death (phenotype) (indirect).
  Evidence (PMID 21389315; Homo sapiens, hematopoietic stem cell): Consequently, cell cycle and apoptosis analyses suggest that MLL-AF4 conveys a selective proliferation coupled to a survival advantage, which correlates with changes in the expression of genes involved in apoptosis, sensing DNA damage and DNA repair.
- NFE2L2 (Nuclear factor erythroid 2-related factor 2) down-regulates Cell_death (phenotype) (indirect).
  Evidence (PMID 26194347; Homo sapiens, Hep-G2 cell): Nrf2 was up-regulated in HCC, and expression of Nrf2 was correlated with tumor differentiation, metastasis, and tumor size. Further studies demonstrated that inhibition of Nrf2 expression inhibited proliferation by inducing apoptosis and repressed invasion, and up-regulation of Nrf2 expression resulted in opposite phenotypes.
- NFIL3 (Nuclear factor interleukin-3-regulated protein) down-regulates Cell_death (phenotype) (indirect).
  Evidence (PMID 10082541; Mus musculus, pro-B-lymphocyte): NFIL3 inhibits apoptosis without affecting Bcl-xL expression.
- NfKb-p65/p50 (complex: NFKB1, RELA) down-regulates Cell_death (phenotype) (indirect).
  Evidence (PMID 22021368; Homo sapiens): Once genetic mutation of AML1 occurs in hematopoietic cells, aberrant activation of NF-κB signaling exerts antiapoptotic and proliferation-promoting effects via activation of BCL-XL or JUNB.
- PIM1 (Serine/threonine-protein kinase pim-1) down-regulates Cell_death (phenotype) (indirect).
  Evidence (PMID 16146838): The results of 2 microarray experiments demonstrated that the aberrant activation of STAT proteins by Flt3-ITDs resulted in the up-regulation of several STAT5-responsive genes, such as Pim-1, Pim-2, and members of the SOCS (suppressor of cytokine signaling) protein family. These results are particularly interesting because recent data point to an important role of Pim kinases in the antiapoptosis of hematopoietic cells.
- PRKCA (Protein kinase C alpha type) down-regulates Cell_death (phenotype) (indirect).
  Evidence (PMID 15730925; Homo sapiens, Hep-G2 cell): PKC-alpha asODN (antisense oligonucleotides) could inhibit the growth and proliferation of HepG2 and induce its apoptosis by blocking the cell signal transduction related to PKC-alpha in vitro, and may be potentially used in the prevention and management of recurrent and metastatic HCC.
- SIRT1 (NAD-dependent protein deacetylase sirtuin-1) down-regulates Cell_death (phenotype) (indirect).
  Evidence (PMID 14976264; Homo sapiens): Sirt1 inhibited foxo3's ability to induce cell death.
- STAT5A (Signal transducer and activator of transcription 5A) down-regulates Cell_death (phenotype) (indirect).
  Evidence (PMID 14530308; Homo sapiens, lymphoid cell): Specific inhibition of Stat5a/b promotes apoptosis of IL-2-responsive primary and tumor-derived lymphoid cells
- WWTR1 (WW domain-containing transcription regulator protein 1) down-regulates Cell_death (phenotype) (indirect).
  Evidence (PMID 23075495; Homo sapiens): Yap and taz are two main downstream effectors of the hippo pathway, and they function as transcription co-activators to promote cell proliferation and inhibit apoptosis.
- YAP1 (Transcriptional coactivator YAP1) down-regulates Cell_death (phenotype) (indirect).
  Evidence (PMID 23075495; Homo sapiens): Yap and taz are two main downstream effectors of the hippo pathway, and they function as transcription co-activators to promote cell proliferation and inhibit apoptosis.